Curated chemical-gene interactions, Comparative Toxicogenomics Database
Organism: Homo sapiens

The compound binds to protein:
- SFRP4 (PMID 25019556)

Compound: cyclothiazide (MeSH C004639)
